RHEA:40319: tetracosanoyl-CoA + O2 = (2E)-tetracosenoyl-CoA + H2O2

Left side:
- tetracosanoyl-CoA [tetracosanoyl-CoA(4−)]: CHEBI:65052; formula C45H78N7O17P3S, charge -4; SMILES CCCCCCCCCCCCCCCCCCCCCCCC(=O)SCCNC(=O)CCNC(=O)[C@H](O)C(C)(C)COP(=O)([O-])OP(=O)([O-])OC[C@H]1O[C@@H](n2cnc3c(N)ncnc32)[C@H](O)[C@@H]1OP(=O)([O-])[O-]
- O2 [dioxygen]: CHEBI:15379; formula O2, charge 0; SMILES O=O
Right side:
- (2E)-tetracosenoyl-CoA [trans-2-tetracosenoyl-CoA(4−)]: CHEBI:74693; formula C45H76N7O17P3S, charge -4; SMILES CCCCCCCCCCCCCCCCCCCCC/C=C/C(=O)SCCNC(=O)CCNC(=O)[C@H](O)C(C)(C)COP(=O)([O-])OP(=O)([O-])OC[C@H]1O[C@@H](n2cnc3c(N)ncnc32)[C@H](O)[C@@H]1OP(=O)([O-])[O-]
- H2O2 [hydrogen peroxide]: CHEBI:16240; formula H2O2, charge 0; SMILES OO
Reaction SMILES (left to right): CCCCCCCCCCCCCCCCCCCCCCCC(=O)SCCNC(=O)CCNC(=O)[C@H](O)C(C)(C)COP(=O)([O-])OP(=O)([O-])OC[C@H]1O[C@@H](N2C=NC3=C2N=CN=C3N)[C@H](O)[C@@H]1OP(=O)([O-])[O-].O=O>>CCCCCCCCCCCCCCCCCCCCC/C=C/C(=O)SCCNC(=O)CCNC(=O)[C@H](O)C(C)(C)COP(=O)([O-])OP(=O)([O-])OC[C@H]1O[C@@H](N2C=NC3=C2N=CN=C3N)[C@H](O)[C@@H]1OP(=O)([O-])[O-].[H]OO[H]
Status: approved, chemically balanced.
Gene Ontology function: GO:0044535 very-long-chain fatty acyl-CoA oxidase activity
Specific form of: a very-long-chain 2,3-saturated fatty acyl-CoA + O2 = a very-long-chain (2E)-enoyl-CoA + H2O2 (RHEA:78847)

Enzymes curated in Swiss-Prot (11 proteins, 7 organisms):
- Homo sapiens (Human): ACOX3, Peroxisomal acyl-coenzyme A oxidase 3 (O15254; physiological direction left-to-right; by similarity); ACOX1, Peroxisomal acyl-coenzyme A oxidase 1 (Q15067; physiological direction left-to-right; experimental; PMID:17458872, PMID:33234382)
- Bos taurus (Bovine): ACOX1, Peroxisomal acyl-coenzyme A oxidase 1 (Q3SZP5; physiological direction left-to-right; by similarity)
- Cavia porcellus (Guinea pig): ACOX1, Peroxisomal acyl-coenzyme A oxidase 1 (Q9Z1N0; physiological direction left-to-right; by similarity)
- Mus musculus (Mouse): Acox3, Peroxisomal acyl-coenzyme A oxidase 3 (Q9EPL9; physiological direction left-to-right; by similarity); Acox1, Peroxisomal acyl-coenzyme A oxidase 1 (Q9R0H0; physiological direction left-to-right; by similarity)
- Phascolarctos cinereus (Koala): ACOX1, Peroxisomal acyl-coenzyme A oxidase 1 (Q8HYL8; physiological direction left-to-right; by similarity)
- Pongo abelii (Sumatran orangutan) (Pongo pygmaeus abelii): ACOX3, Peroxisomal acyl-coenzyme A oxidase 3 (Q5RAU0; physiological direction left-to-right; by similarity); ACOX1, Peroxisomal acyl-coenzyme A oxidase 1 (Q5RC19; physiological direction left-to-right; by similarity)
- Rattus norvegicus (Rat): Acox1, Peroxisomal acyl-coenzyme A oxidase 1 (P07872; physiological direction left-to-right; curator inference; PMID:1400324); Acox3, Peroxisomal acyl-coenzyme A oxidase 3 (Q63448; physiological direction left-to-right; curator inference; PMID:1400324)

Literature: PMID:1400324
